hsa-miR-3919
Homo sapiens, miRTarBase

Content: experimentally tested microRNA to target interactions; genes are those of the organism named

Weak evidence from HITS-CLIP, PMID 19536157 (4):
- CLDN10 (claudin 10)
- COPS8 (COP9 signalosome subunit 8)
- G3BP2 (G3BP stress granule assembly factor 2)
- ZNF799 (zinc finger protein 799)

Weak evidence from HITS-CLIP, PMID 21572407 (1):
TARDBP

Weak evidence from HITS-CLIP, PMID 23313552 (5):
- BTG1 (BTG anti-proliferation factor 1)
- FKBP15 (FKBP prolyl isomerase family member 15)
- KIAA0513 (KIAA0513)
- SLCO3A1 (solute carrier organic anion transporter family member 3A1)
- USP5 (ubiquitin specific peptidase 5)

Weak evidence from HITS-CLIP, PMID 23824327 (15):
- AGO1 (argonaute RISC component 1)
- ATP1B4 (ATPase Na+/K+ transporting family member beta 4)
- CAPN13 (calpain 13)
- CCDC174 (coiled-coil domain containing 174)
- CDC14B (cell division cycle 14B)
- CREB3L2 (cAMP responsive element binding protein 3 like 2)
- CREG2 (cellular repressor of E1A stimulated genes 2)
- EXOC5 (exocyst complex component 5)
- GPM6B (glycoprotein M6B)
- MAP3K9 (mitogen-activated protein kinase kinase kinase 9)
- PDPK1 (3-phosphoinositide dependent protein kinase 1)
- PDZD2 (PDZ domain containing 2)
- SGIP1 (SH3GL interacting endocytic adaptor 1)
- UNC119B (unc-119 lipid binding chaperone B)
- ZBTB21 (zinc finger and BTB domain containing 21)

Weak evidence from HITS-CLIP, PMID 24906430 (1):
PARP15

Weak evidence from HITS-CLIP, PMID 27418678 (1):
- HYCC2 (hyccin PI4KA lipid kinase complex subunit 2)

Weak evidence from PAR-CLIP, HITS-CLIP, PMID 21572407 (1):
- NUP37 (nucleoporin 37)

Weak evidence from PAR-CLIP, PMID 20371350 (21):
ARHGEF7, ATG10, CTDSP1, DDI2, DNAAF11, GNG5, HMGB2, IGF1R, LHX6, MSANTD4, PDIA6, PHF13, PRMT6, PTGES3L, PTMA, RPS26, SET, SF1, SYNGR2, ZBTB18, ZNF714

Weak evidence from PAR-CLIP, PMID 21572407 (15):
- ACOX1 (acyl-CoA oxidase 1)
- BUB1 (BUB1 mitotic checkpoint serine/threonine kinase)
- CHEK2 (checkpoint kinase 2)
- CREBL2 (cAMP responsive element binding protein like 2)
- CTSV (cathepsin V)
- INCENP (inner centromere protein)
- ITGA2 (integrin subunit alpha 2)
- LCLAT1 (lysocardiolipin acyltransferase 1)
- LMNB1 (lamin B1)
- OPHN1 (oligophrenin 1)
- PFDN2 (prefoldin subunit 2)
- PLAG1 (PLAG1 zinc finger)
- RAB32 (RAB32, member RAS oncogene family)
- SHISA9 (shisa family member 9)
- SYNM (synemin)

Weak evidence from PAR-CLIP, PMID 22012620 (6):
CD59, DSTYK, NUP58, QSER1, SLC66A2, ZMYM1

Weak evidence from PAR-CLIP, PMID 22100165 (5):
BCAS1, LRRC57, SYT9, TMEM47, TSPYL1

Weak evidence from PAR-CLIP, PMID 22291592 (1):
IFNE

Weak evidence from PAR-CLIP, PMID 23446348 (7):
AKR1B10, GTPBP2, IFNGR1, LAPTM4B, MAPRE1, TCF7L2, ZFP30

Weak evidence from PAR-CLIP, PMID 23592263 (40):
- RESF1 (retroelement silencing factor 1)
- UBE2G1 (ubiquitin conjugating enzyme E2 G1)
- TNRC6A (trinucleotide repeat containing adaptor 6A)
- MTUS1 (microtubule associated scaffold protein 1)
- WIPF2 (WAS/WASL interacting protein family member 2)
- CILK1 (ciliogenesis associated kinase 1)
- TMED5 (transmembrane p24 trafficking protein 5)
- CNBP (CCHC-type zinc finger nucleic acid binding protein)
- KLHDC3 (kelch domain containing 3)
- DVL3 (dishevelled segment polarity protein 3)
- LDB1 (LIM domain binding 1)
- ADRB1 (adrenoceptor beta 1)
- NACC2 (NACC family member 2)
- CYP51A1 (cytochrome P450 family 51 subfamily A member 1)
- ARHGAP1 (Rho GTPase activating protein 1)
- USP12P1 (USP12 pseudogene 1)
- IFNAR1 (interferon alpha and beta receptor subunit 1)
- ARHGAP39 (Rho GTPase activating protein 39)
- ABHD2 (abhydrolase domain containing 2, acylglycerol lipase)
- CAVIN1 (caveolae associated protein 1)
- UGCG (UDP-glucose ceramide glucosyltransferase)
- ZC3HAV1L (ZC3HAV1 like)
- SACK1H (scaffolding CK1 anchoring protein H)
- INTS2 (integrator complex subunit 2)
- HSP90B1 (heat shock protein 90 beta family member 1)
- STING1 (stimulator of interferon response cGAMP interactor 1)
- FXR2 (FMR1 autosomal homolog 2)
- MTMR12 (myotubularin related protein 12)
- SGK1 (serum/glucocorticoid regulated kinase 1)
- SLC7A1 (solute carrier family 7 member 1)
- DHX36 (DEAH-box helicase 36)
- MAP3K2 (mitogen-activated protein kinase kinase kinase 2)
- HAAO (3-hydroxyanthranilate 3,4-dioxygenase)
- LIPC (lipase C, hepatic type)
- POU2F1 (POU class 2 homeobox 1)
- MRPS21 (mitochondrial ribosomal protein S21)
- PANK3 (pantothenate kinase 3)
- B3GNT2 (UDP-GlcNAc:betaGal beta-1,3-N-acetylglucosaminyltransferase 2)
- GRAP2 (GRB2 related adaptor protein 2)
- MYC (MYC proto-oncogene, bHLH transcription factor)

Weak evidence from PAR-CLIP, PMID 24398324 (1):
- NCOA5 (nuclear receptor coactivator 5)

Weak evidence from PAR-CLIP, PMID 26701625 (30):
TUBB4A, BCL2L1, RNASEL, HDGF, CELF1, STX1A, CCND1, PPL, SON, PTPN18, TRIM28, MAPK8IP3, FSCN1, TMEM109, P4HB, SEC14L4, EIF4H, SOWAHC, PYCR1, FBXL18, CERS2, CXCL5, NLE1, DCUN1D3, ACTN4,
RNF40, RELA, TEX261, ATP8A2, FOXP4

Weak evidence from PAR-CLIP, PMID 27292025 (7):
- COMT (catechol-O-methyltransferase)
- C5orf46 (chromosome 5 open reading frame 46)
- KIAA1755 (KIAA1755)
- CAPZA1 (capping actin protein of muscle Z-line subunit alpha 1)
- ABCG8 (ATP binding cassette subfamily G member 8)
- AFG2A (AAA ATPase AFG2A)
- MEAF6 (MYST/Esa1 associated factor 6)
